Recon3D: Biotin metabolism
Organism: Homo sapiens
12 reactions and 2 genes.

reaction | equation | compartment | EC | gene rule | PMID
Biotinidase (Biotin), Nuclear | Biocytin + H2O → L-Lysine + Biotin | nucleus | 3.5.1.12 | BTD | 16011464, 5867120, 7758201, 8593541
Biotinidase (Biotin), Extracellular | H2O + Biocytin → L-Lysine + Biotin | extracellular space | 3.5.1.12 | BTD | 12459313, 7509806, 8001986
Apocarboxylase Formation | Apocarboxlase (No Lys Residue) + L-Lysine → H2O + H+ + Apoc-Lysine | cytosol | 2.6.19.4 | - | 10191093
Holocarboxylase Synthestase (Biotin Protein Ligase) | Apoc-Lysine + Biotinyl-5-Adenosine-5'-Monophosphate → H+ + AMP + Holocarboxylase (Biotin Covalent Bound To Lys Residue Of Apoc) | cytosol | 3.5.1.12 | HLCS | -
Proteolysis of ApoC-Lys-Biotin | H2O + Holocarboxylase (Biotin Covalent Bound To Lys Residue Of Apoc) → Apocarboxlase (No Lys Residue) + Biocytin | cytosol | - | - | -
Biotinidase (Biotin) | H2O + Biocytin → L-Lysine + Biotin | cytosol | 3.5.1.12 | BTD | 12459313, 15059618
Biotin-[Acetyl Coenzyme A-Carboxylase] Ligase | H+ + ATP + Biotin → Diphosphate + Biotinyl-5-Adenosine-5'-Monophosphate | cytosol | 6.3.4.15 | HLCS | 12459313, 7842009
Apocarboxylase Formation, Mitochondrial | Apocarboxlase (No Lys Residue) + L-Lysine → H2O + H+ + Apoc-Lysine | mitochondrion | - | - | -
Holocarboxylase Synthestase (Biotin Protein Ligase), Mitochondrial | Apoc-Lysine + Biotinyl-5-Adenosine-5'-Monophosphate → H+ + AMP + Holocarboxylase (Biotin Covalent Bound To Lys Residue Of Apoc) | mitochondrion | 3.5.1.12 | HLCS | -
Proteolysis of ApoC-Lys-Biotin, Mitochondrial | H2O + Holocarboxylase (Biotin Covalent Bound To Lys Residue Of Apoc) → Apocarboxlase (No Lys Residue) + Biocytin | mitochondrion | - | - | -
Biotinidase (Biotin), Mitochondrial | H2O + Biocytin → L-Lysine + Biotin | mitochondrion | 3.5.1.12 | BTD | 12459313, 15059618
Biotin-[Acetyl Coenzyme A-Carboxylase] Ligase, Mitochondrial | H+ + ATP + Biotin → Diphosphate + Biotinyl-5-Adenosine-5'-Monophosphate | mitochondrion | 6.3.4.15 | HLCS | 12459313, 7842009